Organism: Homo sapiens
Source: HTRIdb
Content: experimentally verified transcription factor binding to human genes, grouped by technique and paper

Chromatin Immunoprecipitation, PMID 15118068 (1):
SCT

Electrophoretic Mobility Shift Assay, PMID 19679880 (1):
IGFBP2

Transcription factor: NEUROD1 (neuronal differentiation 1)
